# NtrC regulon

Organism: Ralstonia eutropha H16
Source: RegPrecise 3
Regulator type: Transcription factor
Regulation mode: activator (repressor)
Size: 10 genes in 4 operons
Method: comparative genomics reconstruction; positions are relative to the first gene's start codon

Regulated operons:
Operon ntrZ-ntrB-ntrC
  Site: TGCACCAGAAAGGGGCG at -95 (score 4.7)
  ntrZ (H16_A2334): Conserved hypothetical signal peptide protein
  ntrB (H16_A2333): Nitrogen regulation protein NR(II) (EC 2.7.3.-)
  ntrC (H16_A2332): Nitrogen regulation protein NR(I), Fis family
Operon amtB
  Sites: CGCACCATAACGGTTCA at -221 (score 5.1); CGCGCCATTTTGGCGCA at -188 (score 4.9)
  amtB (H16_B1234): Ammonium transporter
Operon glnA
  Site: TGCACCATTGTGGTGTT at -295 (score 4.7)
  glnA (H16_A2335): Glutamine synthetase type I (EC 6.3.1.2)
Operon dppA-dppB-dppC-dppD-dppF
  Site: CGCACCAAAACGCAGCG at -93 (score 4.7)
  dppA (H16_A3298): Dipeptide ABC transporter, substrate-binding component
  dppB (H16_A3297): Dipeptide ABC transporter, permease component 1
  dppC (H16_A3296): Dipeptide ABC transporter, permease component 2
  dppD (H16_A3295): Dipeptide ABC transporter, ATP-binding component 1
  dppF (H16_A3294): Dipeptide ABC transporter, ATP-binding component 2

Biological process: Nitrogen assimilation
Effector: Phosphorylated NtrB, signal histidine kinase
Regulator family: Fis
Regulator locus tag: H16_A2332
Regulog: NtrC - Ralstonia
